Functional roles, each with the reactions it catalyses.

2,3-dihydroxy-2,3-dihydro-phenylpropionate dehydrogenase (EC 1.3.1.-)
  rxn04599: NAD + cis-3-(3-carboxyethyl)-3,5-cyclohexadiene-1,2-diol => NADH + H+ + 2,3-Dihydroxyphenylpropanoate
  rxn04600: NAD + cis-3-(3-Carboxyethenyl)-3,5-cyclohexadiene-1,2-diol => NADH + H+ + 2,3-dihydroxicinnamic acid

The SEED subsystem above is Naphtalene and antracene degradation.
Class: Metabolism of Aromatic Compounds > Peripheral pathways for catabolism of aromatic compounds